MNXR101876: NADH dehydrogenase (demethylmenaquinone-8 & 0 protons)

Reaction: NADH + H(+) + 2-demethylmenaquinone-8 = 2-demethylmenaquinol-8 + NAD(+)
Mass and charge balanced.
Compounds:
- NADH (MNXM10; chebi:57945), C21H27N7O14P2, charge -2, SMILES NC(=O)C1=CN([C@@H]2O[C@H](COP(=O)([O-])OP(=O)([O-])OC[C@H]3O[C@@H](N4C=NC5=C4N=CN=C5N)[C@H](O)[C@@H]3O)[C@@H](O)[C@H]2O)C=CC1
- H(+) (MNXM1; mnx:PROTON), H, charge 1, SMILES [H+]
- 2-demethylmenaquinone-8 (MNXM2178; chebi:48455), C50H70O2, charge 0, SMILES CC(C)=CCC/C(C)=C/CC/C(C)=C/CC/C(C)=C/CC/C(C)=C/CC/C(C)=C/CC/C(C)=C/CC/C(C)=C/CC1=CC(=O)C2=CC=CC=C2C1=O
- 2-demethylmenaquinol-8 (MNXM558; chebi:61873), C50H72O2, charge 0, SMILES CC(C)=CCC/C(C)=C/CC/C(C)=C/CC/C(C)=C/CC/C(C)=C/CC/C(C)=C/CC/C(C)=C/CC/C(C)=C/CC1=CC(O)=C2C=CC=CC2=C1O
- NAD(+) (MNXM8; chebi:57540), C21H26N7O14P2, charge -1, SMILES NC(=O)C1=CC=C[N+]([C@@H]2O[C@H](COP(=O)([O-])OP(=O)([O-])OC[C@H]3O[C@@H](N4C=NC5=C4N=CN=C5N)[C@H](O)[C@@H]3O)[C@@H](O)[C@H]2O)=C1
EC numbers: 1.6.5.2 (NAD(P)H dehydrogenase (quinone)); 1.6.5.3 (Transferred entry: 7.1.1.2)

The same reaction in each source database:
- BiGG NADH9 (NADH dehydrogenase (demethylmenaquinone-8 & 0 protons)): 2-Demethylmenaquinol 8 + Nicotinamide adenine dinucleotide = 2-Demethylmenaquinone 8 + H+ + Nicotinamide adenine dinucleotide - reduced
- Rhea 30507: 2-demethylmenaquinone-8 + NADH + H(+) = 2-demethylmenaquinol-8 + NAD(+)
- ModelSEED rxn08976 (quinone reductase; DT-diaphorase; NAD(P)H dehydrogenase; NAD(P)H dehydrogenase (quinone); NAD(P)H menadione reductase; NAD(P)H-quinone dehydrogenase; NAD(P)H-quinone oxidoreductase; NAD(P)H2 dehydrogenase (quinone); NAD(P)H: (quinone-acceptor)oxidoreductase; NAD(P)H: menadione oxidoreductase; NAD(P)H:(quinone-acceptor) oxidoreductase; NAD(P)H:quinone oxidoreductase; NADH dehydrogenase (demethylmenaquinone-8 & 0 protons); NADH-menadione reductase; NQO1; NQOR-RXN.c.metaexp.CPD-12115_DEMETHYLMENAQUINONE_NAD_NADH; QR1; dehydrogenase, reduced nicotinamide adenine dinucleotide (phosphate, quinone); diaphorase; flavoprotein NAD(P)H-quinone reductase; menadione oxidoreductase; menadione reductase; naphthoquinone reductase; p-benzoquinone reductase; phylloquinone reductase; reduced NAD(P)H dehydrogenase; reduced nicotinamide-adenine dinucleotide (phosphate) dehydrogenase; viologen accepting pyridine nucleotide oxidoreductase; vitamin K reductase; vitamin-K reductase): NADH + H+ + 2-Demethylmenaquinone 8 = NAD + 2-Demethylmenaquinol 8
- ModelSEED rxn36871 (quinone reductase; DT-diaphorase; NAD(P)H dehydrogenase; NAD(P)H dehydrogenase (quinone); NAD(P)H menadione reductase; NAD(P)H-quinone dehydrogenase; NAD(P)H-quinone oxidoreductase; NAD(P)H2 dehydrogenase (quinone); NAD(P)H: (quinone-acceptor)oxidoreductase; NAD(P)H: menadione oxidoreductase; NAD(P)H:(quinone-acceptor) oxidoreductase; NAD(P)H:quinone oxidoreductase; NADH dehydrogenase (demethylmenaquinone-8 & 0 protons); NADH-menadione reductase; NQO1; NQOR-RXN.d.metaexp.CPD-12115_DEMETHYLMENAQUINONE_NAD_NADH; QR1; dehydrogenase, reduced nicotinamide adenine dinucleotide (phosphate, quinone); diaphorase; flavoprotein NAD(P)H-quinone reductase; menadione oxidoreductase; menadione reductase; naphthoquinone reductase; p-benzoquinone reductase; phylloquinone reductase; reduced NAD(P)H dehydrogenase; reduced nicotinamide-adenine dinucleotide (phosphate) dehydrogenase; viologen accepting pyridine nucleotide oxidoreductase; vitamin K reductase; vitamin-K reductase): NADH + H+ + 2-Demethylmenaquinone 8 = NAD + 2-Demethylmenaquinol 8
